EPHA7: pathway-derived functional interactions
Reactome functional interaction network. Organism: Homo sapiens.

- EPHA7 acts on [activation] CDK5, RHOA.
- EPHA7 is functionally linked, without direction, to [same complex, shared input] BLK, EFNA1, EFNA2, EFNA3, EFNA4, EFNA5, FGR, FYN, HCK, LCK, LYN, SRC, YES1.
- EPHA7 is functionally linked, without direction, to [same complex] ADAM10.
- EPHA7 is functionally linked, without direction, to [shared input] EFNB1, EFNB2, EFNB3, EPHA1, EPHA10, EPHA2, EPHA3, EPHA4, EPHA5, EPHA6, EPHA8, EPHB1, EPHB2, EPHB3, EPHB4, EPHB6.